Automatic matches of the figure's words to Homo sapiens gene names (unchecked): DDX41, IFI16, TLR9, MYD88, TBK1, IRF3, IRF7, IRAK4, IRAK1, TRAF6, NOD1, NOD2, TIRAP, TLR6, TLR1, TLR2, TLR5, HMGB1, S100A8, S100A9, IL1B, IFNB1, IL33

Caption: Intracellular signaling proposed to be involved in the inflammatory response during immune-mediated joint diseases such as aseptic loosening. Extracellular and intracellular PRR sense various bacterial and endogenous stimuli including opsonized wear particles (WPs), such as polyethylene, CoCrMo, and Cr2O3, released from the surface of biomaterial that could trigger the production of inflammatory signals represented mostly by cytokines. Extracellular PRR receptors such as TLR-1, −2, −5, −6, and −11 are stimulated by bacterial lipoprotein, flagellin, profilin, and WPs such as opsonized Cr2O3 and opsonized CoCrMo triggering the activation and translocation of transcription factors nuclear factor κ-chain-enhancer of activated B cells (NF-κB) and activator protein 1 (AP-1) to the nucleus. NF-κB is activated by a cascade initiated here by cytoplasmic toll/IL-1 receptor (TIR) domain that associates with a TIR domain-containing adaptor myeloid differentiation primary response gene 88 (MyD88), which recruits IL-1 receptor-associated kinase (IRAK)4 and IRAK2. This complex associates with tumor necrosis factor receptor-associated factor (TRAF) 6 and subsequently activates transforming growth factor β-activated kinase 1 (TAK1), followed by activation of IκB kinase (IKK) complex for NF-κB and mitogen-activated protein kinases (MAPK) including JNK and p38 for AP-1. The above-described pathways involved in the activation of NF-κB and AP-1 are also stimulated by lipopolysaccharide (LPS), calcium- and zinc-binding proteins S100 [predominantly found as calprotectin (S100A8/A9)], and high-mobility group box 1 protein (HMGB1), all sensed by the receptor for advanced glycation end products (RAGE), and on ligation of TNF-α to its receptor (TNF-R). LPS also activates its primary extracellular receptor TLR-4. In the case of TJA, TLR-4 could be activated also by Co2+ ions, which induces dimerization of TLR-4 subunits leading to MyD88 activation through TIR domain-containing adaptor protein (TIRAP). TLR-4 activates also interferon regulatory factor (IRF) 3, a transcription factor involved in the regulation of expression of several proinflammatory cytokines through a pathway initiated by TIR-domain-containing adaptor inducing interferon-β (TRIF)-related adaptor molecule (TRAM). This interaction recruits TRAF 3 leading to activation of TRAF family member-associated NF-κB activator (TANK)-binding kinase-1 (TBK1) and IKKε for activation of IRF3. After endocytosis of opsonized WP, its components get to the lumen of the endolysosomal network organelles, stimulating here membrane-anchored TLR-3, −7, −8, and −9, or WP components could be released to cytosol, for example, after endosomal rupture, and could interact with a nucleotide binding oligomerization domain (NOD) receptors or with inflammasome. inflammasomes represent a heterogenous group of protein complexes forming either NLRP or NALP (used as an example in the figure) or NLRC. NLRP abbreviates for NAIP, CIITA, HET-E and TP1 (NACHT)-, leucine-rich repeat (LRR)- and pyrin domains (PYD)-containing protein. NLRC abbreviates for NACHT- LRR- and caspase-recruitment domain (CARD)-containing protein (NLRC). inflammasomes contain further the apoptosis-associated speck-like protein containing PYD and CARD, which are in the NLRP involved in the binding of effector protein—pro-caspase1—through its CARD subdomain. NLRC bind pro-caspase 1 directly. Selected PAMP and DAMP interaction with LRR domain induces conformational changes leading to caspase-1 activation allowing cleavage of cytokine precursors pro-IL-1β and pro-IL-18 to active IL-1β and IL-18, which are subsequently released from the cell. NODs are activated by bacterial flagellin, RNA, and muramyl dipeptide (MDP), but also by CoCrMo or Co2+ released from WP during endosome disruption. NLRP and NLRC are activated by biphasic manner consisting of (a) their transcription initiated with contribution of transcription factors NF-κB and probably AP-1 and IRF3, and (b) their subsequent activation, in TJA through CoCrMo or Co2+ wear. Bacterial and viral nucleic acids could stimulate inflammation through TLR-3, −7, −8, −9, which signal through IRAK4 and IRAK1 to activate TRAF 6 but also IRF7, transcription factor involved in the regulation of transcription of several members of IFNα family. Nucleic acids could also stimulate inflammation through cytosolic helicases: retinoid acid-inducible gene I (RIG-I) and MELANOMA differentiation-associated protein 5 (MDA5) signaling through mitochondrial membrane-associated adaptor IPS-1 involved in activation of TBK1/IKKε, NF-κB, and MAPK-dependent AP-1. Double-stranded cytosol-localized DNA is also sensed by helicases DDX41 and IFNγ-inducible protein 16 (IFI16) both signaling through endoplasmic reticulum (ER)-associated stimulator of interferon genes (STING), which interacts with TBK1/IKKε. All above pathways merge on three transcription factors NF-κB, AP-1, and IRF3 involved in transcription of proinflammatory cytokines IFNβ1, IL-6, IL-12, TNF-α, GM-CSF, IL-8, IL-10, and IL-33, as well as IL-1β and IL-18. Fourth depicted transcription factor IRF7 is responsible for transcription of several members of IFNα family.
Paper: Innate Immunity Sensors Participating in Pathophysiology of Joint Diseases: A Brief Overview. Jiri Gallo, et al. J Long Term Eff Med Implants. ;24(4):297-317. PMC4369672, F1
Pathway figure: Intracellular signaling proposed to be involved in the inflammatory response during immune-mediated joint diseases such as aseptic loosening
